Organism: Mycobacterium ulcerans (strain Agy99)

Sub-pathway: CO(2) and NH(3) from urea (urease route)
Step 1 of 1: Urease subunit gamma, gene ureA (MUL_3031), UniProt A0PSG4, EC 3.5.1.5
  urea + 2 H2O + H(+) = hydrogencarbonate + 2 NH4(+) [RHEA:20557]
  Location: Cytoplasm
  Evidence for the pathway: by sequence model
Step 1 of 1: Urease subunit beta, gene ureB (MUL_3030), UniProt A0PSG3, EC 3.5.1.5
  urea + 2 H2O + H(+) = hydrogencarbonate + 2 NH4(+) [RHEA:20557]
  Location: Cytoplasm
  Evidence for the pathway: by sequence model
Step 1 of 1: Urease subunit alpha, gene ureC (MUL_3029), UniProt A0PSG2, EC 3.5.1.5
  urea + 2 H2O + H(+) = hydrogencarbonate + 2 NH4(+) [RHEA:20557]
  Cofactors: Ni cation
  Location: Cytoplasm
  Evidence for the pathway: by sequence model

Pathway: urea degradation (nitrogen metabolism) in Mycobacterium ulcerans (strain Agy99).
